Olfr1307 (MGI:MGI:3031141)
Organism: Mus musculus
Type: Gene Ontology causal activity model

Annotated activities:
- Or4f14b acts causally upstream of or within G protein-coupled receptor signaling pathway [sequence alignment: PMID 14611657]
- Or4f14b acts causally upstream of or within sensory perception of smell [sequence alignment: PMID 14611657]
- Or4f14b has olfactory receptor activity [sequence alignment: PMID 14611657]
Other statements:
- Or4f14b (located in membrane) [sequence alignment: PMID 14611657]